MNXR178945: TRANS-RXNAVI-26524.ce.brachyexp.RHAMNULOSE_RHAMNULOSE

Reaction: PMF (MNXM01) [side 1] + L-rhamnulose (MNXM731755) [side 1] = PMF (MNXM01) [side 2] + L-rhamnulose (MNXM731755) [side 2]
Mass and charge balanced. Transport between compartments.

The same reaction in each source database:
- ModelSEED rxn29663 (TRANS-RXNAVI-26524.ce.brachyexp.RHAMNULOSE_RHAMNULOSE): H+ [outside] + L-Rhamnulose [outside] = H+ [inside] + L-Rhamnulose [inside]
